Pathway figure: Exosomes secreted by MM, NSCLC and PCa tumors carry different and abundant contents, which serve a key role in osteoclasts or osteoblasts, resulting in different metastatic lesions
Paper: Role of tumor-derived exosomes in bone metastasis. Fu-Xing-Zi Li, et al. Oncol Lett. 2019 Oct;18(4):3935-3945. PMC6757296, Figure 2
Possible Homo sapiens genes, matched automatically to the figure's text: AREG, ETS1, EGFR

Caption: Exosomes secreted by MM, NSCLC and PCa tumors carry different and abundant contents, which serve a key role in osteoclasts or osteoblasts, resulting in different metastatic lesions. AREG in MM-derived exosomes leads to the activation of EGFR in pre-osteoclasts, participating in MM-induced osteoclastogenesis. NSCLC-derived exosomes containing AREG induce EGFR pathway activation in pre-osteoclasts. PCa-derived exosomes contain Ets1, hsa-miR-940 and miR-141-3p, which ultimately lead to extensive osteoblastic lesions. AREG, amphiregulin; EGFR, epidermal growth factor receptor; miR, microRNA; MM, multiple myeloma; NSCLC, non-small cell lung cancer; PCa, prostate cancer.
